# SpyM50109 regulon

Organism: Streptococcus pyogenes str. Manfredo
Source: Abasy Atlas

Targets (1):
- SpyM50103, RofA transcriptional regulator
